DEDD (death effector domain containing)
Signalling relations curated in SPIKE. Organism: Homo sapiens.

Interacts with: KRT18 (IP) [PMID 16189514]; KHK (Y2H) [PMID 17145710, 17353931]; RANBP3 (Y2H) [PMID 17145710, 17353931]; CCDC59 (Y2H) [PMID 17145710, 17353931]; CFLAR (IP) [PMID 16189514]; CASP3 (IP) [PMID 16189514]; FADD (IP) [PMID 16189514]